Reaction catalysed:
- hexadecanal + NADP(+) + CoA = hexadecanoyl-CoA + NADPH + H(+)
Rhea reactions: hexadecanal + NADP(+) + CoA = hexadecanoyl-CoA + NADPH + H(+) (RHEA:27270); a fatty acyl-CoA + 2 NADPH + 2 H(+) = a long-chain primary fatty alcohol + 2 NADP(+) + CoA (RHEA:36303)

Swiss-Prot proteins (2 in 2 organisms):
- Acinetobacter baylyi (strain ATCC 33305 / BD413 / ADP1): acr1 (Q6F7B8)
- Mycobacterium tuberculosis (strain ATCC 25618 / H37Rv): PE_PGRS45 (Q79FC3)

This is EC 1.2.1.n2, fatty acyl-CoA reductase.
Other names: hexadecanal dehydrogenase (acylating, NADP dependent)
Class: Oxidoreductases (EC 1.-.-.-) > Acting on the aldehyde or oxo group of donors (EC 1.2.-.-) > With NAD(+) or NADP(+) as acceptor (EC 1.2.1.-)
